carnitine 3-dehydrogenase
KEGG ortholog K17735
Symbol: lcdH, cdhA
EC: 1.1.1.108

Functional classification
* KEGG Orthology (KO) > Not Included in Pathway or Brite > Unclassified: metabolism > Enzymes with EC numbers
* Enzymes > 1. Oxidoreductases > 1.1  Acting on the CH-OH group of donors > 1.1.1  With NAD+ or NADP+ as acceptor > 1.1.1.108  carnitine 3-dehydrogenase

Genes in model organisms
* Pseudomonas aeruginosa PAO1: cdhA

Cross-references
* COG: COG1250
* GO: 0047728

References
* Aurich H et al. [Purification and properties of carnitine dehydrogenase from Pseudomonas aeruginosa]. Eur J Biochem 6:196-201 (1968) PMID:4302217
* Wargo MJ and Hogan DA. Identification of genes required for Pseudomonas aeruginosa carnitine catabolism. Microbiology 155:2411-9 (2009) doi:10.1099/mic.0.028787-0
